WH-4-023
Type: synthetic organic

Targets:
LCK proto-oncogene, Src family tyrosine kinase [LCK] (inhibitor, inhibition; pIC50 8.7; human; PMID 16884310)
SRC proto-oncogene, non-receptor tyrosine kinase [SRC] (inhibitor, inhibition; pIC50 8.2; human; PMID 16884310)